Carnitine O-palmitoyltransferase 1 (Carnitine O-palmitoyltransferase 1, liver isoform, CPT1A, UniProt P50416)

Organism: Homo sapiens
EC: 2.3.1.21
Copies in the complex: 6

Function:
Catalyzes the transfer of the acyl group of long-chain fatty acid-CoA conjugates onto carnitine, an essential step for the mitochondrial uptake of long-chain fatty acids and their subsequent beta-oxidation in the mitochondrion. Plays an important role in triglyceride metabolism.

Reactions catalysed:
Palmityl-CoA + L-Carnitine <=> L-Palmitoylcarnitine + Coenzyme A
Stearoyl-CoA + L-Carnitine <=> Stearoylcarnitine + Coenzyme A